Organism: Homo sapiens

Steps in order:

Step 1. FABP1 transports fatty acids into the nucleus
FABP1 binds fatty acids in the cytosol and shuttles to the nucleus.
Equation: FABP1:ligands of PPARA [cytosol] → FABP1:ligands of PPARA [nucleoplasm]
Catalysed by: FABP1:ligands of PPARA [cytosol], long-chain fatty acid transmembrane transporter activity (active unit: FABP1) (EC 7.6.2.4)
Where:
  FABP1:ligands of PPARA = complex of FABP1, Ligands of PPARA
  Ligands of PPARA = any of AA, PALM, ALA, EPA, LINA
  AA = arachidonate
  PALM = hexadecanoate
  ALA = alpha-linolenic acid
  EPA = all-cis-5,8,11,14,17-icosapentaenoate
  LINA = linoleic acid
PMID: 11226238
Leads to: step 4, step 2

Step 2. PPARA binds RXRA
Peroxisome proliferator-activated receptor alpha (PPAR-alpha) is a type II nuclear receptor (its subcellular location is independent of ligand binding) related to PPAR-beta/delta and PPAR-gamma. PPAR-alpha is expressed highly in the liver where if functions to control lipid metabolism, especially fatty acid oxidation.
PPAR-alpha forms heterodimers with Retinoid X receptor alpha (RXR-alpha). The heterodimers bind peroxisome proliferator receptor elements (PPREs) in and around genes regulated by PPAR-alpha.
Equation: RXRA + PPARA + Peroxisome Proliferator Receptor Element (PPRE) → PPARA:RXRA heterodimer
Location: nucleoplasm
Catalysed by: RXRA, RNA polymerase II cis-regulatory region sequence-specific DNA binding (active unit: RXRA)
Where:
  PPARA:RXRA heterodimer = complex of RXRA, PPARA, Peroxisome Proliferator Receptor Element (PPRE)
PMID: 10529898, 16476485, 8386511, 16503871, 18288277, 11330046
Follows, from another pathway: Expression of PPARA
Leads to: step 3

Step 3. PPARA:RXRA binds Corepressors of PPARA
In the absence of activating ligands of PPAR-alpha, the PPAR-alpha:RXR-alpha heterodimers recruit corepressors NCoR1, NCoR2(SMRT), and histone deacetylases (HDACs) to genes regulated by PPAR-alpha. The corepressors maintain chromatin at the gene in an inactive conformation and prevent expression of the gene.
Equation: Corepressors of PPARalpha + TBL1X + TBL1XR1 + PPARA:RXRA heterodimer → PPARA:RXRA:Corepressors
Location: nucleoplasm
Catalysed by: Corepressors of PPARalpha, transcription corepressor activity
Where:
  Corepressors of PPARalpha = any of SIN3A, SIN3B-1, HDAC3, NCOR1, NCOR2
  PPARA:RXRA:Corepressors = complex of Corepressors of PPARalpha, TBL1X, TBL1XR1, PPARA:RXRA heterodimer
PMID: 10529898, 16476485, 16503871, 18292238, 18288277, 11330046
Leads to: step 4, step 5

Step 4. Fatty acid ligands activate PPARA
PPAR-alpha is activated by binding polyunsaturated fatty acids especially those having 18-22 carbon groups and 2-6 double bonds such as linoleiate, linolenate, arachidonate, and eicosapentaenoate. These ligands bind the C-terminal region of PPAR-alpha. The fibrate drugs are also agonists of PPAR-alpha.
Binding of a ligand causes a conformational change in PPAR-alpha so that it recruits coactivators. By analogy with the closely related receptor PPAR-gamma, PPAR-alpha probably binds TBL1 and TBLR1, which are responsible for recruiting the 19S proteasome to degrade corepressors during the exchange of corepressors for coactivators. The coactivators belong to the CBP-SRC-HAT complex (CBP/p300, SRC1, SRC2, SRC3, CARM1, SWI/SNF, BAF60C, PRIC320, and PRIC285), the ASC complex (PRIP/ASC2, PIMT), and the TRAP-DRIP-ARC-MEDIATOR complex (TRAP130, PBP/TRAP220). The coactivators contain LXXLL motifs (Nuclear Receptor Boxes) that interact with the AF-2 region in nuclear receptors such as PPAR-alpha. Additionally bilirubin binds to PPAR-alpha and acts as coactivator.
Equation: PPARA:RXRA:Corepressors + Coactivators of PPARalpha + FABP1:ligands of PPARA → PPARA:RXRA Coactivator complex + FABP1 + Corepressors of PPARalpha
Location: nucleoplasm
Catalysed by: PPARA:RXRA:Corepressors, nuclear receptor activity (active unit: PPARA)
Where:
  Coactivators of PPARalpha = any of CREBBP, CARM1, MED1, NCOA1, NCOA2, NCOA6, HELZ2, SMARCD3, TGS1, CHD9, BIL
  BIL = bilirubin(2-)
  PPARA:RXRA Coactivator complex = complex of Activated PPARA:RXRA, TBL1X, TBL1XR1, Coactivators of PPARalpha
  Activated PPARA:RXRA = complex of PPARA:fatty acid (Activated PPARA), RXRA, Peroxisome Proliferator Receptor Element (PPRE)
  PPARA:fatty acid (Activated PPARA) = complex of Ligands of PPARA, PPARA
PMID: 11226238, 10529898, 9171241, 16476485, 14980219, 16503871, 17306620, 18288277, 27071062, 17007889, 11330046, 19289416
Leads to: step 3
Leads on, in another pathway, to: Expression of CPT2; Expression of SULT2A1; Expression of ANGPTL4; Expression of ALAS1; Expression of TRIB3; Expression of FABP1; Expression of HMGCS2; Expression of CTGF; Expression of TIAM2; Expression of GRHL1; Expression of ACADM; NPAS2 gene produces NPAS2; Expression of PEX11A; Expression of G0S2; Expression of TNFRSF21; Expression of PPARA; Expression of CD36 (platelet glycoprotein IV, FAT); Expression of APOA5; Expression of PLIN2; Expression of ACOX1; Expression of Farnesyldiphosphate Farnesyltransferase (FDFT1, Squalene Synthase); Expression of TXNRD1; Expression of RGL1; Expression of APOA1; Expression of ACSL1; Expression of ANKRD1; Expression of CYP7A1; Expression of CYP4A11; Expression of CYP1A1; Expression of GLIPR1; Expression of ABCA1; Expression of APOA2; Expression of FATP1 (SLC27A1); Expression of UGT1A9; Expression of Carnitine O-palmitoyltransferase 1 CPT1A; Expression of Hydroxymethylglutaryl coenzyme A synthase (HMGCS1); Expression of 3-Hydroxy-3-methylglutaryl-coenzyme A Reductase (HMGCR); Expression of FADS1; Expression of AGT; Expression of ME1; Expression of ABCB4; Expression of FHL2

Step 5. PPARA binds fibrates
The peroxisome proliferator-activated receptor alpha (PPARA) is a nuclear ligand-activated transcription factor that is a key regulator of fatty acid oxidation in the liver. Target genes of PPARA participate in fatty acid transport, fatty acid oxidation, triglyceride clearance, lipoprotein production, and cholesterol homeostasis. Its activation mediates lipid, glucose and amino acid homeostasis.
Fibrate drugs are derivatives of fibric acid which act as PPARA agonists and are widely used to lower triglycerides, LDL-cholesterol, total-cholesterol and apolipoprotein C3 (Grundy & Vega 1987, Clavey et al. 1999) while increasing HDL-cholesterol concentrations in serum. They are used to treat hypercholesterolemia, dyslipidemia and hypertriglyceridemia (Katsiki et al. 2013, Laufs et al. 2020). Fibrate drugs include gemfibrozil (De Filippis et al. 2011), bezafibrate (Inoue et al. 2002), cipofibrate (Quang et al. 2012), clofibrate (Henke et al. 1998) and fenofibrate (Caldwell 1989).
Equation: fibrates + PPARA:RXRA:Corepressors → Corepressors of PPARalpha + PPARA:RXRA:fibrates
Location: nucleoplasm
Where:
  fibrates = any of CI-719, bezafibrate, ABT-335, WIN-35833, AY-61123
  CI-719 = gemfibrozil [Guide to Pharmacology:3439]
  bezafibrate = bezafibrate [Guide to Pharmacology:2668]
  ABT-335 = fenofibrate [Guide to Pharmacology:7186]
  WIN-35833 = ciprofibrate [Guide to Pharmacology:3438]
  AY-61123 = clofibrate [Guide to Pharmacology:2667]
  PPARA:RXRA:fibrates = complex of fibrates, TBL1X, TBL1XR1, PPARA:RXRA heterodimer
PMID: 10494028, 23317397, 9836620, 3318457, 31764986, 22381047, 11779144, 21889235, 2713875
Leads to: step 3

Participating genes (sub-pathways included) (119): ABCA1, ABCB4, ACADM, ACOX1, ACSL1, AGT, AHR, AHRR, ALAS1, ANGPTL4, ANKRD1, APOA1, APOA2, APOA5, ARNT, ARNT2, BMAL1, CARM1, CCNC, CD36, CDK19, CDK8, CHD9, CLOCK, CPT1A, CPT2, CREBBP, CYP1A1, CYP4A11, CYP7A1, EP300, ESRRA, FABP1, FADS1, FAM120B, FDFT1, FHL2, G0S2, GLIPR1, GPS2, GRHL1, HDAC3, HELZ2, HMGCR, HMGCS1, HMGCS2, ME1, MED1, MED10, MED11, MED12, MED13, MED13L, MED14, MED15, MED16, MED17, MED18, MED19, MED20, MED21, MED22, MED23, MED24, MED25, MED26, MED27, MED28, MED29, MED30, MED31, MED4, MED6, MED7, MED8, MED9, MTF1, NCOA1, NCOA2, NCOA3, NCOA6, NCOR1, NCOR2, NFYA, NFYB, NFYC, NPAS2, NR1D1, NR1H2, NR1H3, NR1H4, NRF1, PEX11A, PLIN2, PPARA, PPARG, PPARGC1A, PPARGC1B, RGL1, RORA, RXRA, RXRB, SIN3A, SIN3B, SLC27A1, SMARCD3, SP1, SREBF1, SREBF2, SULT2A1, TBL1X, TBL1XR1, TGS1, THRAP3, TIAM2, TNFRSF21, TRIB3, TXNRD1, UGT1A9

Pathway: Regulation of lipid metabolism by PPARalpha
Reactome R-HSA-400206; GO: regulation of lipid metabolic process (GO:0019216)

Parent pathway: Metabolism of lipids
Child pathways:
- PPARA activates gene expression

Peroxisome proliferator-activated receptor alpha (PPAR-alpha) is the major regulator of fatty acid oxidation in the liver. PPARalpha is also the target of fibrate drugs used to treat abnormal plasma lipid levels.
PPAR-alpha is a type II nuclear receptor (its subcellular location does not depend on ligand binding). PPAR-alpha forms heterodimers with Retinoid X receptor alpha (RXR-alpha), another type II nuclear receptor. PPAR-alpha is activated by binding fatty acid ligands, especially polyunsaturated fatty acids having 18-22 carbon groups and 2-6 double bonds.
The PPAR-alpha:RXR-alpha heterodimer binds peroxisome proliferator receptor elements (PPREs) in and around target genes. Binding of fatty acids and synthetic ligands causes a conformational change in PPAR-alpha such that it releases the corepressors and binds coactivators (CBP-SRC-HAT complex, ASC complex, and TRAP-Mediator complex) which initiate transcription of the target genes.
Target genes of PPAR-alpha participate in fatty acid transport, fatty acid oxidation, triglyceride clearance, lipoprotein production, and cholesterol homeostasis.
PMID: 10529898, 16476485, 16503871, 18288277